# BRCA1-CTIP-ZBRK1 repressor complex

Organism: Homo sapiens
Source: CORUM
Purification: anti bait coimmunoprecipitation
Reference: PMID 16843262

Subunits (3):
- BRCA1 (BRCA1 DNA repair associated): Breast cancer type 1 susceptibility protein
- RBBP8 (RB binding protein 8, endonuclease): DNA endonuclease RBBP8
- ZNF350 (zinc finger protein 350): Zinc finger protein 350

Functions: DNA binding; nucleus; negative regulation of DNA-templated transcription
Disease: BRCA1 is involved in breast cancer.
